# Gonyautoxin 1
KEGG compound C16855

Properties:
- Formula: C10H17N7O9S
- Exact mass: 411.0808
- Mol weight: 411.3485

Classification:
- Natural toxins > Marine biotoxins > Paralytic shellfish poisoning; PSP > Carbamate derivatives

Cross-references:
- CAS: 60748-39-2
- PubChem: 96023376
- ChEBI: 80768
- NIKKAJI: J55.606H
